# RRH
Organism: Homo sapiens
Identifier: O14718
Protein name: Visual pigment-like receptor peropsin

Regulation collected from pathway and interaction resources:
- TGFBR1 (TGF-beta receptor type-1) acts on RRH [HPRD, PhosphoPoint; PMID 15761153]

Intercellular roles and location: cell surface, extracellular, plasma membrane transmembrane, receptor, transmembrane